Organism: Homo sapiens
Source: PhosphoSitePlus regulatory sites

Modified sites with a known effect (1):
- S371 phosphorylation: RIRRSGVsPLHLAAE | domain Ank_2 | function: protein degradation; intracellular localization | note: Localization with and degradation of FLNa | PMID 24044920

Protein: ASB2 (ankyrin repeat and SOCS box containing 2)
Protein type: Unknown function
UniProt: Q96Q27
